# Protein alanine
KEGG compound C02065

Properties:
Formula: C4H6N2O2R2

Cross-references:
PubChem: 5153
ChEBI: 8559
